Glutathione metabolism in Leuconostoc mesenteroides subsp. mesenteroides ATCC 8293
Subsystem of Koduru2022 - Leuconostoc mesenteroides subsp. mesenteroides ATCC 8293 (BioModels MODEL2311240001), a genome-scale metabolic model of Leuconostoc mesenteroides subsp. mesenteroides ATCC 8293. It holds 5 reactions and 7 genes.

reaction | equation | compartment | EC | gene rule | PMID
membrane alanyl aminopeptidase | Cys-Gly + H2O ⇌ L-Cysteine + Glycine | cytoplasm | 3.4.11.2 | LEUM_RS08580 | -
gamma-glutamylcysteine synthetase | ATP + L-Cysteine + L-Glutamate → ADP + gamma-L-Glutamyl-L-cysteine + H+ + Phosphate | cytoplasm | 6.3.2.2 | LEUM_RS09975 | -
aminopeptidase (pro-gly) | H2O + L-Prolinylglycine → Glycine + L-Proline | cytoplasm | 3.4.11.2 | LEUM_RS02460 | -
glutathione:hydrogen-peroxide oxidoreductase | 2 Reduced glutathione + Hydrogen peroxide → Glutathione disulfide + 2 H2O | cytoplasm | 1.11.1.9 | LEUM_RS00040 | -
glutathione-disulfide reductase | Glutathione disulfide + H+ + NADPH → 2 Reduced glutathione + NADP+ | cytoplasm | 1.8.1.7 | LEUM_RS03930 or LEUM_RS04620 or LEUM_RS04980 | -